Pathway figure: Research Progress on the Regulation Mechanism of Key Signal Pathways Affecting the Prognosis of Glioma
Paper: Research Progress on the Regulation Mechanism of Key Signal Pathways Affecting the Prognosis of Glioma. Hao Wu, et al. Front Mol Neurosci. 2022;15:910543. PMC9354928, F2
Text mining of the figure suggests these Homo sapiens genes: PTEN, MTOR, TSC2, TSC1, RHEB, PDK1
Text mining of the figure suggests these Mus musculus genes: Pten, Mtor, Tsc2, Tsc1, Rheb, Pdk1

Caption: The mechanism of PI3K/AKT/mTOR signaling pathway in glioma.
